MetaCyc pathway class: Vancomycin Resistance

ModelSEED biochemistry holds 5 reactions in this class.

Broader classes: Antibiotic Resistance; Detoxification; Cell Wall Biosynthesis; Cell Structure Biosynthesis

Pathways whose reactions all fall in this class (2):
- vancomycin resistance I (3 reactions)
- vancomycin resistance II (3 reactions)